Ortholog: guanine nucleotide-binding protein subunit beta, other
KEGG ortholog K07972
Symbol: GNB

Pathways
Phototransduction - fly (map04745)

Functional classification
GTP-binding proteins > Heterotrimeric G-proteins > Beta Subunits > Beta [Table]

Genes in model organisms
Drosophila melanogaster (fruit fly): Gbeta76C

References
McCudden CR et al. G-protein signaling: back to the future. Cell Mol Life Sci 62:551-77 (2005)
